MNXR119768: phycobiliprotein cysteine-84 phycobilin lyase

Reaction: (3E)-phycoerythrobilin + an apo-[C-phycoerythrin beta-subunit] = a [C-phycoerythrin beta-subunit]-Cys84-phycoerythrobilin
Mass and charge balanced.
EC numbers: 4.4.1.29 (phycobiliprotein cysteine-84 phycobilin lyase)

The same reaction in each source database:
- MetaCyc RXN-15998: a [C-phycoerythrin beta-subunit]-Cys84-phycoerythrobilin <= an apo-[C-phycoerythrin beta-subunit] + (3E)-phycoerythrobilin
